A human signalling or metabolic network element (an asterisk marks a variant)

Definition
(CCND+CDK4*) -> RB1 // E2F

Steps
(1) (CCND+CDK4*) ((CCND1, CCND2, CCND3)+CDK4*) acts upstream of RB1.
(2) RB1 has lost its interaction with E2F (E2F1, E2F2, E2F3).

Variants
* 1019v1 (CDK4*)  CDK4 amplification

Genes
* CCND1; cyclin D1 (GeneID 595)
* CCND2; cyclin D2 (GeneID 894)
* CCND3; cyclin D3 (GeneID 896)
* CDK4; cyclin dependent kinase 4 (GeneID 1019)
* RB1; RB transcriptional corepressor 1 (GeneID 5925)
* E2F1; E2F transcription factor 1 (GeneID 1869)
* E2F2; E2F transcription factor 2 (GeneID 1870)
* E2F3; E2F transcription factor 3 (GeneID 1871)

The network described above: Amplified CDK4 to cell cycle G1/S
KEGG network element N00072, Homo sapiens
Type: Variant

Network maps
* Glioma (nt06273)
* Cell cycle (cancer) (nt06230)

Pathways
* Glioma (hsa05214)

Diseases
* Glioma (H00042)

References
* Holland EC. Gliomagenesis: genetic alterations and mouse models. Nat Rev Genet 2:120-9 (2001) doi:10.1038/35052535
* Soni D et al. Genetics of glioblastoma multiforme: mitogenic signaling and cell cycle pathways converge. J Clin Neurosci 12:1-5 (2005) doi:10.1016/j.jocn.2004.04.001
* Bansal K et al. Molecular biology of human gliomas. Technol Cancer Res Treat 5:185-94 (2006) doi:10.1177/153303460600500302
